Bazzani2012 - Genome scale networks of P.falciparum and human hepatocyte (BioModels MODEL1206070000) (part 3 of 9)

Organism: Homo sapiens; Plasmodium falciparum
Publication: PMID 22937810
Annotated as: GO:0040008

Bazzani2012 - Genome scale networks of P.falciparum and human hepatocyte
This model is described in the article:
Network-based assessment of the selectivity of metabolic drug targets in Plasmodium falciparum with respect to human liver metabolism.
Bazzani S, Hoppe A, Holzhütter HG.
BMC Syst Biol. 2012 Aug 31;6(1):118. PMID: 2937810
Abstract:
ABSTRACT:
BACKGROUND: The search for new drug targets for antibiotics against Plasmodium falciparum, a major cause of human deaths, is a pressing scientific issue, as multiple resistance strains spread rapidly. Metabolic network-based analyses may help to identify those parasite's essential enzymes whose homologous counterparts in the human host cells are either absent, non-essential or relatively less essential. RESULTS:
Using the well-curated metabolic networks PlasmoNet of the parasite Plasmodium falciparum and HepatoNet1 of the human hepatocyte, the selectivity of 48 experimental antimalarial drug targets was analyzed. Applying in silico gene deletions, 24 of these drug targets were found to be perfectly selective, in that they were essential for the parasite but non-essential for the human cell. The selectivity of a subset of enzymes, that were essential in both models, was evaluated with the reduced fitness concept. It was, then, possible to quantify the reduction in functional fitness of the two networks under the progressive inhibition of the same enzymatic activity. Overall, this in silico analysis provided a selectivity ranking that was in line with numerous in vivo and in vitro observations. CONCLUSIONS:
Genome-scale models can be useful to depict and quantify the effects of enzymatic inhibitions on the impaired production of biomass components. From the perspective of a host-pathogen metabolic interaction, an estimation of the drug targets-induced consequences can be beneficial for the development of a selective anti-parasitic drug.

- But-2-enoyl-[acyl-carrier protein] [apicoplast]: symbol C04246_a
- 6-(alpha-D-Glucosaminyl)-1-phosphatidyl-1D-myo-inositol [cytosol]: symbol C04248_c
- 6-(alpha-D-Glucosaminyl)-1-phosphatidyl-1D-myo-inositol [endoplasmic_reticulum]: symbol C04248_er
- N-Acetyl-D-glucosamine 1-phosphate: symbol C04256_c; in cytosol
- N-Acetyl-D-mannosamine 6-phosphate: symbol C04257_c; in cytosol
- Protein N(tau)-phospho-L-histidine: symbol C04262_c; in cytosol
- L-1-Pyrroline-3-hydroxy-5-carboxylate: symbol C04281_c; in cytosol
- 5-(2-Hydroxyethyl)-4-methylthiazole [cytosol]: symbol C04294_c
- 5-(2-Hydroxyethyl)-4-methylthiazole [mitochondrion]: symbol C04294_m
- 4-Methyl-5-(2-phosphoethyl)-thiazole [cytosol]: symbol C04327_c
- 4-Methyl-5-(2-phosphoethyl)-thiazole [mitochondrion]: symbol C04327_m
- 4-Methyl-5-(2-phosphoethyl)-thiazole [apicoplast]: symbol C04327_a
- (3S)-3-Carboxy-3-hydroxypropanoyl-CoA: symbol C04348_m; in mitochondrion
- (R)-4'-Phosphopantothenoyl-L-cysteine: symbol C04352_c; in cytosol
- 5'-Phosphoribosyl-N-formylglycinamide: symbol C04376_c; in cytosol
- P1,P4-Bis(5'-xanthosyl) tetraphosphate: symbol C04392_c; in cytosol
- Carboxybiotin-carboxyl-carrier protein [cytosol]: symbol C04419_c
- Carboxybiotin-carboxyl-carrier protein [apicoplast]: symbol C04419_a
- 1-Acyl-sn-glycero-3-phosphoethanolamine [cytosol]: symbol C04438_c
- 1-Acyl-sn-glycero-3-phosphoethanolamine [apicoplast]: symbol C04438_a
- 2-(3-Carboxy-3-aminopropyl)-L-histidine: symbol C04441_c; in cytosol
- 1-Alkyl-2-acylglycerophosphoethanolamine: symbol C04475_c; in cytosol
- Guanosine 3'-diphosphate 5'-triphosphate: symbol C04494_c; in cytosol
- N-Acetyl-D-glucosaminyldiphosphodolichol: symbol C04500_c; in cytosol
- N-Acetyl-alpha-D-glucosamine 1-phosphate: symbol C04501_c; in cytosol
- Protein C-terminal S-farnesyl-L-cysteine [cytosol]: symbol C04506_c
- Protein C-terminal S-farnesyl-L-cysteine [apicoplast]: symbol C04506_a
- N,N'-Diacetylchitobiosyldiphosphodolichol: symbol C04537_c; in cytosol
- 1-Phosphatidyl-1D-myo-inositol 3-phosphate: symbol C04549_c; in cytosol
- 4-Amino-2-methyl-5-phosphomethylpyrimidine: symbol C04556_c; in cytosol
- (3R)-3-Hydroxybutanoyl-[acyl-carrier protein] [cytosol]: symbol C04618_c
- (3R)-3-Hydroxybutanoyl-[acyl-carrier protein] [apicoplast]: symbol C04618_a
- (3R)-3-Hydroxydecanoyl-[acyl-carrier protein] [cytosol]: symbol C04619_c
- (3R)-3-Hydroxydecanoyl-[acyl-carrier protein] [apicoplast]: symbol C04619_a
- (3R)-3-Hydroxyoctanoyl-[acyl-carrier protein] [cytosol]: symbol C04620_c
- (3R)-3-Hydroxyoctanoyl-[acyl-carrier protein] [apicoplast]: symbol C04620_a
- (3R)-3-Hydroxypalmitoyl-[acyl-carrier protein] [cytosol]: symbol C04633_c
- (3R)-3-Hydroxypalmitoyl-[acyl-carrier protein] [apicoplast]: symbol C04633_a
- 1-Phosphatidyl-D-myo-inositol 4,5-bisphosphate: symbol C04637_c; in cytosol
- 2-(Formamido)-N1-(5'-phosphoribosyl)acetamidine: symbol C04640_c; in cytosol
- 3alpha,7alpha-Dihydroxy-5beta-cholestanoyl-CoA: symbol C04644_c; in cytosol
- 9-(5-Phospho-1-ribofuranosyl)-6-mercaptopurine: symbol C04646_c; in cytosol
- 1-(5'-Phosphoribosyl)-5-amino-4-imidazolecarboxamide: symbol C04677_c; in cytosol
- Protein N6-[(R)-4-amino-2-hydroxybutyl]-L-lysine: symbol C04679_c
- (3R)-3-Hydroxytetradecanoyl-[acyl-carrier protein] [cytosol]: symbol C04688_c
- (3R)-3-Hydroxytetradecanoyl-[acyl-carrier protein] [apicoplast]: symbol C04688_a
- 2-Dehydro-3-deoxy-D-arabino-heptonate 7-phosphate: symbol C04691_c; in cytosol
- 2-[3-Carboxy-3-(methylammonio)propyl]-L-histidine: symbol C04692_c
- (15S)-15-Hydroxy-5,8,11-cis-13-trans-eicosatetraenoate [mitochondrion]: symbol C04742_m
- (15S)-15-Hydroxy-5,8,11-cis-13-trans-eicosatetraenoate [apicoplast]: symbol C04742_a
- Protein C-terminal S-farnesyl-L-cysteine methyl ester [cytosol]: symbol C04748_c
- Protein C-terminal S-farnesyl-L-cysteine methyl ester [apicoplast]: symbol C04748_a
- 2-Methyl-4-amino-5-hydroxymethylpyrimidine diphosphate: symbol C04752_c; in cytosol
- O-1-Alk-1-enyl-2-acyl-sn-glycero-3-phosphoethanolamine: symbol C04756_c; in cytosol
- 5(S)-HETE [mitochondrion]: symbol C04805_m
- 5(S)-HETE [apicoplast]: symbol C04805_a
- 2-Amino-7,8-dihydro-4-hydroxy-6-(diphosphooxymethyl)pteridine: symbol C04807_c; in cytosol
- 1-(5'-Phosphoribosyl)-5-amino-4-(N-succinocarboxamide)-imidazole: symbol C04823_c; in cytosol
- 2-Amino-4-hydroxy-6-(D-erythro-1,2,3-trihydroxypropyl)-7,8-dihydropteridine: symbol C04874_c; in cytosol
- 2-Amino-4-hydroxy-6-(erythro-1,2,3-trihydroxypropyl)dihydropteridinetriphosphate: symbol C04895_c; in cytosol
- S-(2-Methylbutanoyl)-dihydrolipoamide: symbol C05118_c; in cytosol
- S-(3-Methylbutanoyl)-dihydrolipoamide: symbol C05119_c; in cytosol
- 2-(alpha-Hydroxyethyl)thiamine diphosphate: symbol C05125_a; in apicoplast
- Selenophosphate: symbol C05172_c; in cytosol
- 5'-Deoxyadenosine [mitochondrion]: symbol C05198_m
- 5'-Deoxyadenosine [apicoplast]: symbol C05198_a
- Dodecanoyl-[acyl-carrier protein]: symbol C05223_a
- Hydroxyacetone: symbol C05235_a; in apicoplast
- 3-Oxopalmitoyl-CoA: symbol C05259_c; in cytosol
- 3-Oxotetradecanoyl-CoA: symbol C05261_c; in cytosol
- 3-Oxododecanoyl-CoA: symbol C05263_c; in cytosol
- 3-Oxodecanoyl-CoA: symbol C05265_c; in cytosol
- 3-Oxooctanoyl-CoA: symbol C05267_c; in cytosol
- 3-Oxohexanoyl-CoA: symbol C05269_c; in cytosol
- Hexanoyl-CoA: symbol C05270_c; in cytosol
- Decanoyl-CoA: symbol C05274_c; in cytosol
- 2-Hydroxyestradiol-17beta [mitochondrion]: symbol C05301_m
- 2-Hydroxyestradiol-17beta [apicoplast]: symbol C05301_a
- 2-Methoxyestradiol-17beta [mitochondrion]: symbol C05302_m
- 2-Methoxyestradiol-17beta [apicoplast]: symbol C05302_a
- Selenomethionine [cytosol]: symbol C05335_c
- Selenomethionine [apicoplast]: symbol C05335_a
- Selenomethionyl-tRNA(Met) [cytosol]: symbol C05336_c
- Selenomethionyl-tRNA(Met) [apicoplast]: symbol C05336_a
- Chenodeoxycholoyl-CoA: symbol C05337_c; in cytosol
- 4-Hydroxyphenylacetyl-CoA: symbol C05338_a; in apicoplast
- 5(S)-HPETE [mitochondrion]: symbol C05356_m
- 5(S)-HPETE [apicoplast]: symbol C05356_a
- Oxalosuccinate: symbol C05379_m; in mitochondrion
- 3-Carboxy-1-hydroxypropyl-ThPP: symbol C05381_m; in mitochondrion
- D-Sedoheptulose 7-phosphate: symbol C05382_c; in cytosol
- 3-Keto-beta-D-galactose: symbol C05394_a; in apicoplast
- 3alpha,7alpha,24-Trihydroxy-5beta-cholestanoyl-CoA: symbol C05448_a; in apicoplast
- 3alpha,7alpha-Dihydroxy-5beta-24-oxocholestanoyl-CoA [cytosol]: symbol C05449_c
- 3alpha,7alpha-Dihydroxy-5beta-24-oxocholestanoyl-CoA [apicoplast]: symbol C05449_a
- 3alpha,7alpha,12alpha,24-Tetrahydroxy-5beta-cholestanoyl-CoA: symbol C05450_a; in apicoplast
- Chenodeoxyglycocholoyl-CoA: symbol C05461_c; in cytosol
- 3alpha,7alpha,12alpha-Trihydroxy-5beta-24-oxocholestanoyl-CoA [cytosol]: symbol C05467_c
- 3alpha,7alpha,12alpha-Trihydroxy-5beta-24-oxocholestanoyl-CoA [apicoplast]: symbol C05467_a
- Deoxyinosine: symbol C05512_c; in cytosol
- 3-Sulfinylpyruvate: symbol C05527_c; in cytosol
- 3-Sulfopyruvate: symbol C05528_c; in cytosol
- Protein N6-methyl-L-lysine: symbol C05544_n; in nucleus
- Protein N6,N6-dimethyl-L-lysine: symbol C05545_n; in nucleus
- Protein N6,N6,N6-trimethyl-L-lysine: symbol C05546_n; in nucleus
- 4-Hydroxyphenylacetylglycine: symbol C05596_a; in apicoplast
- Phenylacetylglycine: symbol C05598_a; in apicoplast
- 3-Hydroxypropionyl-CoA: symbol C05668_c; in cytosol
- CMP-2-aminoethylphosphonate [cytosol]: symbol C05673_c
- CMP-2-aminoethylphosphonate [mitochondrion]: symbol C05673_m
- CMP-2-aminoethylphosphonate [apicoplast]: symbol C05673_a
- CMP-N-trimethyl-2-aminoethylphosphonate: symbol C05674_c; in cytosol
- Diacylglyceryl-2-aminoethylphosphonate: symbol C05675_c; in cytosol
- Ceramide 2-aminoethylphosphonate [cytosol]: symbol C05681_c
- Ceramide 2-aminoethylphosphonate [mitochondrion]: symbol C05681_m
- Ceramide 2-aminoethylphosphonate [apicoplast]: symbol C05681_a
- Selenite [cytosol]: symbol C05684_c
- Selenite [cytosol_host]: symbol C05684_out; fixed
- Se-Adenosylselenomethionine: symbol C05691_c; in cytosol
- Acetoacetyl-[acp] [cytosol]: symbol C05744_c
- Acetoacetyl-[acp] [apicoplast]: symbol C05744_a
- Butyryl-[acp]: symbol C05745_a
- 3-Oxohexanoyl-[acp]: symbol C05746_a
- (R)-3-Hydroxyhexanoyl-[acp] [cytosol]: symbol C05747_c
- (R)-3-Hydroxyhexanoyl-[acp] [apicoplast]: symbol C05747_a
- trans-Hex-2-enoyl-[acp] [cytosol]: symbol C05748_c
- trans-Hex-2-enoyl-[acp] [apicoplast]: symbol C05748_a
- Hexanoyl-[acp]: symbol C05749_a
- 3-Oxooctanoyl-[acp]: symbol C05750_a
- trans-Oct-2-enoyl-[acp] [cytosol]: symbol C05751_c
- trans-Oct-2-enoyl-[acp] [apicoplast]: symbol C05751_a
- Octanoyl-[acp] [mitochondrion]: symbol C05752_m
- Octanoyl-[acp] [apicoplast]: symbol C05752_a
- 3-Oxodecanoyl-[acp]: symbol C05753_a
- trans-Dec-2-enoyl-[acp] [cytosol]: symbol C05754_c
- trans-Dec-2-enoyl-[acp] [apicoplast]: symbol C05754_a
- Decanoyl-[acp]: symbol C05755_a
- 3-Oxododecanoyl-[acp]: symbol C05756_a
- (R)-3-Hydroxydodecanoyl-[acp] [cytosol]: symbol C05757_c
- (R)-3-Hydroxydodecanoyl-[acp] [apicoplast]: symbol C05757_a
- trans-Dodec-2-enoyl-[acp] [cytosol]: symbol C05758_c
- trans-Dodec-2-enoyl-[acp] [apicoplast]: symbol C05758_a
- 3-Oxotetradecanoyl-[acp]: symbol C05759_a
- trans-Tetradec-2-enoyl-[acp] [cytosol]: symbol C05760_c
- trans-Tetradec-2-enoyl-[acp] [apicoplast]: symbol C05760_a
- Tetradecanoyl-[acp]: symbol C05761_a
- 3-Oxohexadecanoyl-[acp]: symbol C05762_a
- trans-Hexadec-2-enoyl-[acp] [cytosol]: symbol C05763_c
- trans-Hexadec-2-enoyl-[acp] [apicoplast]: symbol C05763_a
- Hexadecanoyl-[acp] [endoplasmic_reticulum]: symbol C05764_er
- Hexadecanoyl-[acp] [apicoplast]: symbol C05764_a
- Uroporphyrinogen I: symbol C05766_a; in apicoplast
- Coproporphyrinogen I: symbol C05768_a; in apicoplast
- Oxyhemoglobin [cytosol_host]: symbol C05781_out; fixed
- Oxyhemoglobin [food_vacuole]: symbol C05781_v
- 2-Hexaprenyl-6-methoxy-1,4-benzoquinone: symbol C05803_m; in mitochondrion
- 2-Hexaprenyl-3-methyl-6-methoxy-1,4-benzoquinone: symbol C05804_m; in mitochondrion
- 3-Octaprenyl-4-hydroxybenzoate: symbol C05809_m; in mitochondrion
- 2-Octaprenylphenol: symbol C05810_m; in mitochondrion
- 2-Octaprenyl-6-hydroxyphenol: symbol C05811_m; in mitochondrion
- 2-Octaprenyl-6-methoxyphenol: symbol C05812_m; in mitochondrion
- 2-Octaprenyl-6-methoxy-1,4-benzoquinone: symbol C05813_m; in mitochondrion
- 2-Octaprenyl-3-methyl-6-methoxy-1,4-benzoquinone: symbol C05814_m; in mitochondrion
- 2-Octaprenyl-3-methyl-5-hydroxy-6-methoxy-1,4-benzoquinone: symbol C05815_m; in mitochondrion
- 8-Methoxykynurenate [mitochondrion]: symbol C05830_m
- 8-Methoxykynurenate [apicoplast]: symbol C05830_a
- Nicotinate D-ribonucleoside: symbol C05841_c; in cytosol
- Dehydrodolichol diphosphate: symbol C05859_c; in cytosol
- beta-D-Mannosyldiacetylchitobiosyldiphosphodolichol: symbol C05860_c; in cytosol
- alpha-D-Mannosyl-beta-D-mannosyl-diacetylchitobiosyldiphosphodolichol: symbol C05861_c; in cytosol
- (alpha-D-Mannosyl)4-beta-D-mannosyl-diacetylchitobiosyldiphosphodolichol: symbol C05864_c; in cytosol
- (alpha-D-Mannosyl)8-beta-D-mannosyl-diacetylchitobiosyldiphosphodolichol: symbol C05868_c; in cytosol
- Undecaprenyl-diphospho-N-acetylmuramoyl-(N-acetylglucosamine)-L-alanyl-D-glutamyl-L-lysyl-D-alanyl-D-alanine: symbol C05889_c; in cytosol
- Undecaprenyl-diphospho-N-acetylmuramoyl-(N-acetylglucosamine)-L-alanyl-D-glutaminyl-L-lysyl-D-alanyl-D-alanine: symbol C05890_c; in cytosol
- Undecaprenyl-diphospho-N-acetylmuramoyl-(N-acetylglucosamine)-L-alanyl-gamma-D-glutamyl-L-lysyl-D-alanyl-D-alanine: symbol C05893_c; in cytosol
- Undecaprenyl-diphospho-N-acetylmuramoyl-(N-acetylglucosamine)-L-alanyl-D-isoglutaminyl-L-lysyl-D-alanyl-D-alanine: symbol C05894_c; in cytosol
- Undecaprenyl-diphospho-N-acetylmuramoyl-(N-acetylglucosamine)-L-alanyl-D-glutamyl-meso-2,6-diaminopimeloyl-D-alanyl-D-alanine: symbol C05898_c; in cytosol
- Undecaprenyl-diphospho-N-acetylmuramoyl-(N-acetylglucosamine)-L-alanyl-D-glutaminyl-meso-2,6-diaminopimeloyl-D-alanyl-D-alanine: symbol C05899_c; in cytosol
- Formamidopyrimidine nucleoside triphosphate: symbol C05922_c; in cytosol
- 2,5-Diaminopyrimidine nucleoside triphosphate: symbol C05923_c; in cytosol
- Dihydroneopterin phosphate: symbol C05925_c; in cytosol
- 10-Formyltetrahydrofolylpolyglutamate: symbol C05929_c; in cytosol
- N-Succinyl-L-glutamate 5-semialdehyde: symbol C05932_c; in cytosol
- D-4-Hydroxy-2-oxoglutarate: symbol C05946_c; in cytosol
- L-erythro-4-Hydroxyglutamate: symbol C05947_c; in cytosol
- 15(S)-HPETE [mitochondrion]: symbol C05966_m
- 15(S)-HPETE [apicoplast]: symbol C05966_a
- Cardiolipin [cytosol]: symbol C05980_c
- Cardiolipin [mitochondrion]: symbol C05980_m
- Propinol adenylate: symbol C05983_c; in cytosol
- Acetyl adenylate: symbol C05993_c; in cytosol
- 2-Propylmalate: symbol C05994_c; in cytosol
- Ceramide phosphoethanolamine: symbol C06062_c; in cytosol
- L-Glutamyl-tRNA(Gln) [cytosol]: symbol C06112_c
- L-Glutamyl-tRNA(Gln) [apicoplast]: symbol C06112_a
- 1-Butanol: symbol C06142_a; in apicoplast
- 2,5-Diamino-6-(5'-triphosphoryl-3',4'-trihydroxy-2'-oxopentyl)-amino-4-oxopyrimidine: symbol C06148_c; in cytosol
- alpha-D-Glucosamine 1-phosphate: symbol C06156_c; in cytosol
- S-Glutaryldihydrolipoamide [cytosol]: symbol C06157_c
- S-Glutaryldihydrolipoamide [mitochondrion]: symbol C06157_m
- P1,P4-Bis(5'-uridyl) tetraphosphate: symbol C06198_c; in cytosol
- Hordenine [mitochondrion]: symbol C06199_m
- Hordenine [apicoplast]: symbol C06199_a
- Apo-[carboxylase]: symbol C06249_c
- Holo-[carboxylase] [cytosol]: symbol C06250_c
- Holo-[carboxylase] [apicoplast]: symbol C06250_a
- 2-Oxopentanoic acid: symbol C06255_c; in cytosol
- Biopterin [cytosol]: symbol C06313_c
- Biopterin [cytosol_host]: symbol C06313_out; fixed
- Octanoic acid [cytosol]: symbol C06423_c
- Octanoic acid [apicoplast]: symbol C06423_a
- Tetradecanoic acid [cytosol]: symbol C06424_c
- Tetradecanoic acid [cytosol_host]: symbol C06424_out; fixed
- Tetradecanoic acid [apicoplast]: symbol C06424_a
- 2-Hydroxypropylphosphonate [mitochondrion]: symbol C06452_m
- 2-Hydroxypropylphosphonate [apicoplast]: symbol C06452_a
- Methylcobalamin [mitochondrion]: symbol C06453_m
- Methylcobalamin [apicoplast]: symbol C06453_a
- N-Trimethyl-2-aminoethylphosphonate: symbol C06459_c; in cytosol
- L-Seryl-tRNA [cytosol]: symbol C06481_c
- L-Seryl-tRNA [apicoplast]: symbol C06481_a
- L-Selenocysteinyl-tRNA: symbol C06482_c; in cytosol
- Ethylene oxide: symbol C06548_a; in apicoplast
- Cyanuric acid: symbol C06554_c; in cytosol
- Genistein [cytosol]: symbol C06563_c
- Genistein [mitochondrion]: symbol C06563_m
- Arsenite [cytosol_host]: symbol C06697_out; fixed
- Arsenite [cytosol]: symbol C06697_c
- Xenobiotic [cytosol_host]: symbol C06708_out; fixed
- Xenobiotic [cytosol]: symbol C06708_c
- 3-Oxopimeloyl-CoA: symbol C06715_a; in apicoplast
- Benzoyl acetyl-CoA: symbol C07118_a; in apicoplast
- [eIF5A-precursor]-lysine: symbol C07281_c
- [eIF5A-precursor]-deoxyhypusine: symbol C07282_c
- Glutaredoxin: symbol C07292_c; in cytosol
- Glutaredoxin disulfide: symbol C07293_c; in cytosol
- Thioguanine: symbol C07648_c; in cytosol
- 5-FU: symbol C07649_c; in cytosol
- Pyrimidine 5'-deoxynucleotide: symbol C08249_c; in cytosol
- L-Canaline: symbol C08270_c; in cytosol
- (9Z)-Hexadecenoic acid [cytosol_host]: symbol C08362_out; fixed
- (9Z)-Hexadecenoic acid [cytosol]: symbol C08362_c
- (9Z)-Hexadecenoic acid [apicoplast]: symbol C08362_a
- Sulfur dioxide: symbol C09306_c; in cytosol
- Tetrahydrofolyl-[Glu](2): symbol C09332_c
- Licoisoflavone A [cytosol]: symbol C10486_c
- Licoisoflavone A [mitochondrion]: symbol C10486_m
- Luteone [cytosol]: symbol C10498_c
- Luteone [mitochondrion]: symbol C10498_m
- Wighteone [cytosol]: symbol C10542_c
- Wighteone [mitochondrion]: symbol C10542_m
- 4'-Hydroxyacetophenone: symbol C10700_a; in apicoplast
- Arsenate ion: symbol C11215_c; in cytosol
- 4-Amino-4-deoxychorismate: symbol C11355_c; in cytosol
- trans,trans,cis-Geranylgeranyl diphosphate [cytosol]: symbol C11356_c
- trans,trans,cis-Geranylgeranyl diphosphate [mitochondrion]: symbol C11356_m
- 2-C-Methyl-D-erythritol 4-phosphate: symbol C11434_a; in apicoplast
- 4-(Cytidine 5'-diphospho)-2-C-methyl-D-erythritol: symbol C11435_a; in apicoplast
- 2-Phospho-4-(cytidine 5'-diphospho)-2-C-methyl-D-erythritol: symbol C11436_a; in apicoplast
- 1-Deoxy-D-xylulose 5-phosphate [cytosol]: symbol C11437_c
- 1-Deoxy-D-xylulose 5-phosphate [apicoplast]: symbol C11437_a
- 2-C-Methyl-D-erythritol 2,4-cyclodiphosphate: symbol C11453_a; in apicoplast
- Glycoprotein with the oligosaccharide chain attached by N-glycosyllinkage to protein L-asparagine [cytosol]: symbol C11572_c
- Glycoprotein with the oligosaccharide chain attached by N-glycosyllinkage to protein L-asparagine [endoplasmic_reticulum]: symbol C11572_er
- Glycoprotein with the oligosaccharide chain attached by N-glycosyllinkage to protein L-asparagine [apicoplast]: symbol C11572_a
- 1-Hydroxy-2-methyl-2-butenyl 4-diphosphate: symbol C11811_a; in apicoplast
- 2,6-Dimethyl-5-methylene-3-oxo-heptanoyl-CoA: symbol C11948_a; in apicoplast
- 3-Isopropylbut-3-enoyl-CoA: symbol C11949_a; in apicoplast
- Dihydroceramide: symbol C12126_c; in cytosol
- 2'-Hydroxygenistein [cytosol]: symbol C12134_c
- 2'-Hydroxygenistein [mitochondrion]: symbol C12134_m
- 5-Hydroxyconiferyl alcohol [mitochondrion]: symbol C12205_m
- 5-Hydroxyconiferyl alcohol [apicoplast]: symbol C12205_a
- Aminofructose 6-phosphate: symbol C12214_c; in cytosol
- Iminoerythrose 4-phosphate: symbol C12215_c; in cytosol
- Acetyltropine: symbol C12452_a; in apicoplast
- Acetylpseudotropine: symbol C12453_a; in apicoplast
- Phosphodimethylethanolamine: symbol C13482_c; in cytosol
- 1-(4'-Hydroxyphenyl)ethanol: symbol C13638_a; in apicoplast
- Naphthyl-2-oxomethyl-succinyl-CoA: symbol C14119_a; in apicoplast
- 2-Naphthoyl-CoA: symbol C14120_a; in apicoplast
- Cyromazine: symbol C14147_c; in cytosol
- N-Cyclopropylammeline: symbol C14148_c; in cytosol
- N-Cyclopropylammelide: symbol C14149_c; in cytosol
- Cyclopropylamine: symbol C14150_c; in cytosol
- 13(S)-HODE: symbol C14762_a; in apicoplast
- 13-OxoODE: symbol C14765_a; in apicoplast
- Fe2+ [cytosol_host]: symbol C14818_out; fixed
- Fe2+ [cytosol]: symbol C14818_c
- Fe2+ [mitochondrion]: symbol C14818_m
- Fe2+ [food_vacuole]: symbol C14818_v
- Fe2+ [endoplasmic_reticulum]: symbol C14818_er
- Fe2+ [apicoplast]: symbol C14818_a
- N-D-Ribosylpurine: symbol C15586_c; in cytosol
- Purine: symbol C15587_c; in cytosol
- Quinone: symbol C15602_c; in cytosol
- Hydroquinone: symbol C15603_c; in cytosol
- Heme A: symbol C15670_m; in mitochondrion
- Heme O: symbol C15672_m; in mitochondrion
- p-Hydroxyphenyl lignin [mitochondrion]: symbol C15804_m
- p-Hydroxyphenyl lignin [apicoplast]: symbol C15804_a
- Guaiacyl lignin [mitochondrion]: symbol C15805_m
- Guaiacyl lignin [apicoplast]: symbol C15805_a
- Syringyl lignin [mitochondrion]: symbol C15806_m
- Syringyl lignin [apicoplast]: symbol C15806_a
- 5-Hydroxy-guaiacyl lignin [mitochondrion]: symbol C15807_m
- 5-Hydroxy-guaiacyl lignin [apicoplast]: symbol C15807_a
- Iminoglycine [cytosol]: symbol C15809_c
- Iminoglycine [mitochondrion]: symbol C15809_m
- Iminoglycine [apicoplast]: symbol C15809_a
- C15810 [cytosol]: symbol C15810_c; fixed
- C15810 [mitochondrion]: symbol C15810_m; fixed
- C15810 [apicoplast]: symbol C15810_a; fixed
- C15811 [cytosol]: symbol C15811_c; fixed
- C15811 [mitochondrion]: symbol C15811_m; fixed
- C15811 [apicoplast]: symbol C15811_a; fixed
- C15812 [cytosol]: symbol C15812_c
- C15812 [mitochondrion]: symbol C15812_m
- C15812 [apicoplast]: symbol C15812_a
- C15813 [cytosol]: symbol C15813_c
- C15813 [mitochondrion]: symbol C15813_m
- C15813 [apicoplast]: symbol C15813_a
- C15814 [cytosol]: symbol C15814_c
- C15814 [mitochondrion]: symbol C15814_m
- C15814 [apicoplast]: symbol C15814_a
- C15815 [cytosol]: symbol C15815_c
- C15815 [mitochondrion]: symbol C15815_m
- C15815 [apicoplast]: symbol C15815_a
- GDP-L-gulose: symbol C15925_c; in cytosol
- Enzyme N6-(lipoyl)lysine [cytosol]: symbol C15972_c
- Enzyme N6-(lipoyl)lysine [mitochondrion]: symbol C15972_m
- Enzyme N6-(lipoyl)lysine [apicoplast]: symbol C15972_a
- Enzyme N6-(dihydrolipoyl)lysine [cytosol]: symbol C15973_c
- Enzyme N6-(dihydrolipoyl)lysine [mitochondrion]: symbol C15973_m
- Enzyme N6-(dihydrolipoyl)lysine [apicoplast]: symbol C15973_a
- 3-Methyl-1-hydroxybutyl-ThPP: symbol C15974_m; in mitochondrion
- [Dihydrolipoyllysine-residue (2-methylpropanoyl)transferase]S-(3-methylbutanoyl)dihydrolipoyllysine: symbol C15975_m
- 2-Methyl-1-hydroxypropyl-ThPP: symbol C15976_m; in mitochondrion
- [Dihydrolipoyllysine-residue (2-methylpropanoyl)transferase]S-(2-methylpropanoyl)dihydrolipoyllysine: symbol C15977_m
- 2-Methyl-1-hydroxybutyl-ThPP: symbol C15978_m; in mitochondrion
- [Dihydrolipoyllysine-residue (2-methylpropanoyl)transferase]S-(2-methylbutanoyl)dihydrolipoyllysine: symbol C15979_m
- (S)-2-Methylbutanoyl-CoA [cytosol]: symbol C15980_c
- (S)-2-Methylbutanoyl-CoA [mitochondrion]: symbol C15980_m
- Linoleoyl-[acyl-carrier protein]: symbol C16160_a
- 3-Oxostearoyl-CoA: symbol C16216_a; in apicoplast
- 3-Hydroxyoctadecanoyl-CoA: symbol C16217_a; in apicoplast
- (2E)-Octadecenoyl-CoA: symbol C16218_c; in cytosol
- 3-Oxostearoyl-[acp]: symbol C16219_a
- 3-Hydroxyoctadecanoyl-[acp] [cytosol]: symbol C16220_c
- 3-Hydroxyoctadecanoyl-[acp] [apicoplast]: symbol C16220_a
- (2E)-Octadecenoyl-[acp] [cytosol]: symbol C16221_c
- (2E)-Octadecenoyl-[acp] [apicoplast]: symbol C16221_a
- Protein N6-(octanoyl)lysine [mitochondrion]: symbol C16236_m
- Protein N6-(octanoyl)lysine [apicoplast]: symbol C16236_a
- Protein N6-(lipoyl)lysine [cytosol]: symbol C16237_c
- Protein N6-(lipoyl)lysine [mitochondrion]: symbol C16237_m
- Protein N6-(lipoyl)lysine [apicoplast]: symbol C16237_a
- Lipoyl-AMP: symbol C16238_m; in mitochondrion
- Lipoyl-[acp] [mitochondrion]: symbol C16239_m
- Lipoyl-[acp] [apicoplast]: symbol C16239_a
- [Dihydrolipoyllysine-residue succinyltransferase]S-succinyldihydrolipoyllysine: symbol C16254_m
- [Dihydrolipoyllysine-residue acetyltransferase]S-acetyldihydrolipoyllysine [mitochondrion]: symbol C16255_m
- [Dihydrolipoyllysine-residue acetyltransferase]S-acetyldihydrolipoyllysine [apicoplast]: symbol C16255_a
- 3-Hydroxy-5-oxohexanoyl-CoA: symbol C16273_a; in apicoplast
- 3-Oxo-OPC8-CoA: symbol C16330_c; in cytosol
- OPC6-CoA: symbol C16331_c; in cytosol
- 3-Oxo-OPC6-CoA: symbol C16334_c; in cytosol
- OPC4-CoA: symbol C16335_c; in cytosol
- 3-Oxo-OPC4-CoA: symbol C16338_c; in cytosol
- (+)-7-Isojasmonic acid CoA: symbol C16339_c; in cytosol
- C16466_c: in cytosol
- C16470_c: in cytosol
- C16471_c: in cytosol
- C16520_er: in endoplasmic_reticulum
- C16520_a: in apicoplast
- C16565_c: in cytosol
- C16614_c: in cytosol
- C16615_c: in cytosol
- C16618_c: in cytosol
- C16619_c: in cytosol
- C16633_c: in cytosol
- C16634_c: in cytosol
- C16636_c: in cytosol
- C16636_n: in nucleus
- C16636_a: in apicoplast
- C16638_c: in cytosol
- C17202_c: in cytosol
- G00005_c: in cytosol
- G00008_c: in cytosol
- G00008_er: in endoplasmic_reticulum
- G00008_a: in apicoplast
- G00009_er: in endoplasmic_reticulum
- G00009_a: in apicoplast
- G00143_c: in cytosol
- G00145_c: in cytosol
- G00145_er: in endoplasmic_reticulum
- G00147_c: in cytosol
- G00148_c: in cytosol
- G10526_c: in cytosol
- G10595_c: in cytosol
- G10596_c: in cytosol
- G10597_c: in cytosol
- G10598_c: in cytosol
- G10599_c: in cytosol
- a S-geranylgeranyl protein [cytosol]: symbol U00006_c
- a S-geranylgeranyl protein [apicoplast]: symbol U00006_a
- ribose-1-arsenate: symbol U00008_c; in cytosol
- H+-pumped [cytosol]: symbol U00013_c
- H+-pumped [mitochondrion]: symbol U00013_m
- H+-pumped [apicoplast]: symbol U00013_a
- 2,3-dehydrokievitone [cytosol]: symbol U00014_c
- 2,3-dehydrokievitone [mitochondrion]: symbol U00014_m
- toxic nucleophile [cytosol]: symbol U00017_c
- toxic nucleophile [apicoplast]: symbol U00017_a
- mRNA_n [cytosol]: symbol U00019_c
- mRNA_n [nucleus]: symbol U00019_n
- active-cytochrome-c-reductase: symbol U00021_m; in mitochondrion
- mRNA_m: symbol U00028_m; in mitochondrion
- Cytochrome c oxidized [cytosol]: symbol U00032_c
- Cytochrome c oxidized [mitochondrion]: symbol U00032_m
- Cytochrome c oxidized [apicoplast]: symbol U00032_a
- 5,10-methenyl-H4PteGlu(n): symbol U00033_c; in cytosol
- mRNA_a: symbol U00034_a; in apicoplast
- p-aminobenzoate-beta-D-glucopyranosyl ester: symbol U00035_c; in cytosol
- 3-methyl-1-hydroxybutylthiamine diphosphate: symbol U00038_c; in cytosol
- 2-methyl-1-hydroxybutylthiamine diphosphate: symbol U00039_c; in cytosol
- 4-carboxy-1-hydroxybutylthiamine diphosphate [cytosol]: symbol U00040_c
- 4-carboxy-1-hydroxybutylthiamine diphosphate [mitochondrion]: symbol U00040_m
- 5-methyltetrahydrofolate polyglutamate: symbol U00042_c; in cytosol
- 5,10-methylenetetrahydrofolate polyglutamate: symbol U00043_c; in cytosol
- active-SAH-hydrolase: symbol U00046_c; in cytosol
- isowighteone [cytosol]: symbol U00047_c
- isowighteone [mitochondrion]: symbol U00047_m
- lupiwighteone [cytosol]: symbol U00048_c
- lupiwighteone [mitochondrion]: symbol U00048_m
- active-glutathione-reductase [cytosol]: symbol U00050_c
- active-glutathione-reductase [mitochondrion]: symbol U00050_m
- active-thioredoxin-reductase: symbol U00051_c; in cytosol
- protein-S-sulfanylcysteine [mitochondrion]: symbol U00052_m
- protein-S-sulfanylcysteine [endoplasmic_reticulum]: symbol U00052_er
- protein-S-sulfanylcysteine [apicoplast]: symbol U00052_a
- active-glutathione-transferase [cytosol]: symbol U00053_c
- active-glutathione-transferase [apicoplast]: symbol U00053_a
- Fe-S complex [cytosol]: symbol U00055_c
- Fe-S complex [mitochondrion]: symbol U00055_m
- Fe-S complex [endoplasmic_reticulum]: symbol U00055_er
- Fe-S complex [apicoplast]: symbol U00055_a
- ManAlpha1-2ManAlpha1-6ManAlpha1-4GlcN-PI-Palm [endoplasmic_reticulum]: symbol U00056_er
- ManAlpha1-2ManAlpha1-6ManAlpha1-4GlcN-PI-Palm [apicoplast]: symbol U00056_a
- ManAlpha1-2ManAlpha1-2ManAlpha1-6ManAlpha1-4GlcN-PI-Palm: symbol U00057_er; in endoplasmic_reticulum
- EtN-P6-ManAlpha1-2ManAlpha1-6ManAlpha1-4GlcN-PI-Palm [endoplasmic_reticulum]: symbol U00058_er
- EtN-P6-ManAlpha1-2ManAlpha1-6ManAlpha1-4GlcN-PI-Palm [apicoplast]: symbol U00058_a
- EtN-P6-ManAlpha1-2ManAlpha1-2ManAlpha1-6ManAlpha1-4GlcN-PI-Palm [endoplasmic_reticulum]: symbol U00059_er
- EtN-P6-ManAlpha1-2ManAlpha1-2ManAlpha1-6ManAlpha1-4GlcN-PI-Palm [apicoplast]: symbol U00059_a
- Fatty_acid_PL_ACP: symbol U00061_a; in apicoplast
- 5'-methylthioinosine: symbol U00062_c; in cytosol
- Ferriprotoporphyrin_IX [cytosol]: symbol U00063_c
- Ferriprotoporphyrin_IX [food_vacuole]: symbol U00063_v
- Hemozoin: symbol U00064_v; in food_vacuole
- (9Z)-Hexadecenoyl-CoA [cytosol]: symbol U00066_c
- (9Z)-Hexadecenoyl-CoA [endoplasmic_reticulum]: symbol U00066_er
- (9Z)-Hexadecenoyl-CoA [apicoplast]: symbol U00066_a
- active-glyoxalase-II [cytosol]: symbol U00067_c
- active-glyoxalase-II [mitochondrion]: symbol U00067_m
- GPI-protein [endoplasmic_reticulum]: symbol U00068_er
- GPI-protein [apicoplast]: symbol U00068_a
- Fe-S-protein [cytosol]: symbol U00070_c
- Fe-S-protein [mitochondrion]: symbol U00070_m
- Fe-S-protein [apicoplast]: symbol U00070_a
- active-superoxide-dismutase [cytosol]: symbol U00071_c
- active-superoxide-dismutase [mitochondrion]: symbol U00071_m
- active-superoxide-dismutase [food_vacuole]: symbol U00071_v
- active-superoxide-dismutase [apicoplast]: symbol U00071_a

Reactions
1. Q00001_c: active-glutathione-reductase [cytosol] + NADP+ [cytosol] + 2 Glutathione [cytosol] <=> NADPH [cytosol] + H+ [cytosol] + Glutathione disulfide [cytosol]
2. Q00001_m: NADP+ [mitochondrion] + active-glutathione-reductase [mitochondrion] + 2 Glutathione [mitochondrion] <=> Glutathione disulfide [mitochondrion] + NADPH [mitochondrion] + H+ [mitochondrion]
3. Q00002_a: 2 H+ [apicoplast] + 2 O2.- [apicoplast] <=> Oxygen [apicoplast] + H2O2 [apicoplast] + active-superoxide-dismutase [apicoplast]